wdr36 (ZFIN:ZDB-GENE-030131-464)
GO-CAM causal activity model. Organism: Danio rerio.

Annotated activities:
- wdr36 acts causally upstream of or within rRNA processing [PMID 18469340]
Other statements:
- wdr36 (located in cytoplasm) [PMID 18469340]
- wdr36 (located in nucleolus) [PMID 18469340]